OR6B3 (olfactory receptor, family 6, subfamily B, member 3)
Signalling relations curated in SPIKE. Organism: Homo sapiens.

Member of: Olfactory receptors-F6 (family)